varespladib
Crotalus durissus terrificus, Comparative Toxicogenomics Database, MeSH C117948

Effects on cell and tissue processes:
- varespladib results in decreased phospholipase A2 activity (PMID 27571102)
